Lpl (MGI:MGI:96820)
GO-CAM causal activity model. Organism: Mus musculus.

Annotated activities:
- Lpl has lipoprotein lipase activity [direct assay: PMID 16166565]
- Lpl has lipoprotein lipase activity; occurs in adipose tissue [direct assay: PMID 2563260]
- Lpl has lipoprotein lipase activity; occurs in heart [direct assay: PMID 2563260]
- Lpl acts causally upstream of or within response to bacterium [expression pattern: PMID 23012479]
- Lpl has protein binding; input Lmf1 [physical interaction: PMID 19783858]